Curated chemical-gene interactions, Comparative Toxicogenomics Database
Organism: Mus musculus

The compound results in increased expression of protein:
- Ddit3 (PMID 26513129)
- Igf1 (PMID 17307377)

The compound results in increased cleavage of protein:
- Casp3 (PMID 26513129)

The compound binds to protein:
- Cnr2 (PMID 10688601)

The compound results in increased phosphorylation of protein:
- Eif2s1 (PMID 26513129)

The compound affects the expression of protein:
- Faah (PMID 16886060)

Interactions in context:
- APP protein results in decreased abundance of the compound (PMID 26976670)
- APP protein results in decreased metabolism of the compound (PMID 26976670)
- 6-hydroxy-2,5,7,8-tetramethylchroman-2-carboxylic acid inhibits the reaction [the compound results in increased cleavage of CASP3 protein] (PMID 26513129)
- [the compound binds to and results in increased activity of CNR1 protein] inhibits the reaction [Lipopolysaccharides results in increased abundance of Nitric Oxide] (PMID 11891798)
- CNR1 gene mutant form inhibits the reaction [the compound results in increased phosphorylation of and results in increased activity of MAPK1 protein] (PMID 12657697)
- CNR1 gene mutant form inhibits the reaction [the compound results in increased phosphorylation of and results in increased activity of MAPK3 protein] (PMID 12657697)
- [CNR1 protein affects the susceptibility to Chlorpyrifos] which affects the hydrolysis of the compound (PMID 36858108)
- CNR1 protein results in increased susceptibility to the compound (PMID 29730318)
- Rimonabant inhibits the reaction [[the compound binds to and results in increased activity of CNR1 protein] inhibits the reaction [Lipopolysaccharides results in increased transport of Nitric Oxide]] (PMID 11891798)
- SR 144528 inhibits the reaction [[the compound binds to and results in increased activity of CNR1 protein] inhibits the reaction [Lipopolysaccharides results in increased transport of Nitric Oxide]] (PMID 11891798)
- CRH protein results in decreased abundance of the compound (PMID 26821211)
- 4-phenylbutyric acid inhibits the reaction [the compound results in increased expression of DDIT3 protein] (PMID 26513129)
- 6-hydroxy-2,5,7,8-tetramethylchroman-2-carboxylic acid inhibits the reaction [the compound results in increased expression of DDIT3 protein] (PMID 26513129)
- 4-phenylbutyric acid inhibits the reaction [the compound results in increased phosphorylation of EIF2S1 protein] (PMID 26513129)
- [cyclohexyl carbamic acid 3'-carbamoylbiphenyl-3-yl ester results in decreased activity of FAAH protein] which results in decreased metabolism of the compound (PMID 31121907)
- FAAH gene mutant form results in decreased metabolism of the compound (PMID 27307500)
- FAAH gene mutant form results in increased susceptibility to the compound (PMID 27385208)
- FAAH results in increased degradation of the compound (PMID 16131814)
- [nimesulide results in decreased expression of PTGS2] promotes the reaction [FAAH affects the metabolism of the compound] (PMID 20702753)
- [PF 3845 results in decreased activity of FAAH protein] which results in decreased metabolism of the compound (PMID 31121907)
- Rimonabant inhibits the reaction [FAAH gene mutant form results in increased susceptibility to the compound] (PMID 27385208)
- FABP1 protein affects the abundance of the compound (PMID 29414765)
- FABP1 protein affects the reaction [Dronabinol results in increased abundance of the compound] (PMID 29414765)
- FABP1 protein affects the reaction [glyceryl 2-arachidonate results in increased abundance of the compound] (PMID 29414765)
- the compound inhibits the reaction [Lipopolysaccharides results in increased secretion of IL12B protein] (PMID 15748152)
- [OMDM-1 cpd co-treated with the compound] inhibits the reaction [Lipopolysaccharides results in increased secretion of IL12B protein] (PMID 15748152)
- the compound inhibits the reaction [Lipopolysaccharides results in increased secretion of IL1B protein] (PMID 15748152)
- the compound inhibits the reaction [Serotonin promotes the reaction [Dextran Sulfate results in increased expression of IL1B protein]] (PMID 30611738)
- the compound inhibits the reaction [Serotonin promotes the reaction [Dextran Sulfate results in increased expression of IL6 protein]] (PMID 30611738)
- Dietary Fats inhibits the reaction [LEP protein results in decreased abundance of the compound] (PMID 29967158)
- LEP protein results in decreased abundance of the compound (PMID 29967158)
- the compound results in increased phosphorylation of and results in increased activity of MAPK1 protein (PMID 12657697)
- the compound results in increased phosphorylation of and results in increased activity of MAPK3 protein (PMID 12657697)
- the compound inhibits the reaction [Lipopolysaccharides results in increased expression of NOS2 mRNA] (PMID 11891798)
- the compound inhibits the reaction [Lipopolysaccharides results in increased expression of NOS2 protein] (PMID 11891798, 15748152)
- PTGS2 results in increased metabolism of the compound (PMID 20702753)
- the compound inhibits the reaction [[Serotonin co-treated with Dextran Sulfate] results in increased expression of TNF protein] (PMID 30611738)
- TNF protein results in increased abundance of the compound (PMID 20626112)
- the compound results in decreased expression of and results in decreased secretion of VEGFA protein (PMID 15313899)

Effects on cell and tissue processes:
- [3-(2-hydroxy-4-(1,1-dimethylheptyl)phenyl)-4-(3-hydroxypropyl)cyclohexanol affects arachidonic acid metabolic process] which results in decreased abundance of the compound, in Hippocampus (PMID 30542263)
- [3-(2-hydroxy-4-(1,1-dimethylheptyl)phenyl)-4-(3-hydroxypropyl)cyclohexanol affects arachidonic acid metabolic process] which results in decreased abundance of the compound, in Cerebellum (PMID 30542263)
- [3-(2-hydroxy-4-(1,1-dimethylheptyl)phenyl)-4-(3-hydroxypropyl)cyclohexanol affects arachidonic acid metabolic process] which results in decreased abundance of the compound, in Cerebral Cortex (PMID 30542263)
- [3-(2-hydroxy-4-(1,1-dimethylheptyl)phenyl)-4-(3-hydroxypropyl)cyclohexanol affects arachidonic acid metabolic process] which results in decreased abundance of the compound, in Hypothalamus (PMID 30542263)
- [3-(2-hydroxy-4-(1,1-dimethylheptyl)phenyl)-4-(3-hydroxypropyl)cyclohexanol affects arachidonic acid metabolic process] which results in decreased abundance of the compound, in Mesencephalon (PMID 30542263)
- [3-(2-hydroxy-4-(1,1-dimethylheptyl)phenyl)-4-(3-hydroxypropyl)cyclohexanol affects arachidonic acid metabolic process] which results in increased abundance of the compound, in Thalamus (PMID 30542263)
- [lipopolysaccharide, Escherichia coli O111 B4 affects arachidonic acid metabolic process] which results in increased abundance of the compound, in Lung (PMID 33900070)
- 6-methyl-3-(2-nitro-1-(thiophen-2-yl)propyl)-2-phenyl-1H-indole promotes the reaction [the compound results in increased associative learning] (PMID 26052038)
- 6-methyl-3-(2-nitro-1-(thiophen-2-yl)propyl)-2-phenyl-1H-indole promotes the reaction [[the compound results in increased associative learning] which results in increased chemosensory behavior] (PMID 26052038)
- [the compound co-treated with 6-methyl-3-(2-nitro-1-(thiophen-2-yl)propyl)-2-phenyl-1H-indole] results in increased associative learning (PMID 26052038)
- [[the compound co-treated with 6-methyl-3-(2-nitro-1-(thiophen-2-yl)propyl)-2-phenyl-1H-indole] results in increased associative learning] which results in increased positive regulation of response to food (PMID 26052038)
- the compound results in increased associative learning (PMID 26052038)
- [the compound results in increased associative learning] which results in increased chemosensory behavior (PMID 26052038)
- [FAAH gene mutant form results in decreased metabolism of the compound] which results in increased associative learning (PMID 27307500)
- [[FAAH gene mutant form results in decreased metabolism of the compound] which results in increased associative learning] inhibits the reaction [4-(2-(4-chlorophenyl)ethyl)-1-piperidinecarboxylic acid 2-(methylamino)-2-oxoethyl ester results in increased motor behavior] (PMID 27307500)
- [[FAAH gene mutant form results in decreased metabolism of the compound] which results in increased associative learning] inhibits the reaction [the compound results in increased motor behavior] (PMID 27307500)
- [[FAAH gene mutant form results in decreased metabolism of the compound] which results in increased associative learning] which results in increased susceptibility to 4-(2-(4-chlorophenyl)ethyl)-1-piperidinecarboxylic acid 2-(methylamino)-2-oxoethyl ester (PMID 27307500)
- the compound promotes the reaction [Resveratrol inhibits the reaction [Carrageenan results in increased behavioral response to chemical pain]], in Animal Structures, Foot (PMID 30763598)
- [Formaldehyde results in increased behavioral response to chemical pain] which results in decreased abundance of the compound, in Foot (PMID 19027877)
- the compound results in decreased behavioral response to pain (PMID 26052038)
- 1-(6-((3-methoxyestra-1,3,5(10)-trien-17-yl)amino)hexyl)-1H-pyrrole-2,5-dione inhibits the reaction [the compound results in increased calcium ion import], in Taste Buds, Cells, Cultured (PMID 30241419)
- the compound results in increased calcium ion import, in Taste Buds, Cells, Cultured (PMID 30241419)
- Rimonabant inhibits the reaction [the compound results in increased calcium ion import], in Taste Buds, Cells, Cultured (PMID 30241419)
- the compound affects calcium-mediated signaling, in Cerebral Cortex, Neurons, Cells, Cultured (PMID 29630867)
- GPR55 protein promotes the reaction [the compound affects calcium-mediated signaling], in Cerebral Cortex, Neurons, Cells, Cultured (PMID 29630867)
- AM 251 inhibits the reaction [[the compound affects cAMP metabolic process] which results in decreased abundance of Cyclic AMP], in Keratinocytes, Cell Line, Tumor (PMID 26513129)
- AM 251 inhibits the reaction [[the compound affects cAMP metabolic process] which results in decreased abundance of Cyclic AMP], in Trigeminal Ganglion, Cells, Cultured (PMID 30633953)
- AM 251 inhibits the reaction [the compound inhibits the reaction [[Colforsin affects cAMP metabolic process] which results in increased abundance of Cyclic AMP]], in Trigeminal Ganglion, Cells, Cultured (PMID 30633953)
- the compound affects cAMP metabolic process, in Keratinocytes, Cell Line, Tumor (PMID 26513129)
- the compound affects cAMP metabolic process, in Trigeminal Ganglion, Cells, Cultured (PMID 30633953)
- [the compound affects cAMP metabolic process] which results in decreased abundance of Cyclic AMP, in Keratinocytes, Cell Line, Tumor (PMID 26513129)
- [the compound affects cAMP metabolic process] which results in decreased abundance of Cyclic AMP, in Trigeminal Ganglion, Cells, Cultured (PMID 30633953)
- the compound inhibits the reaction [[Colforsin affects cAMP metabolic process] which results in increased abundance of Cyclic AMP], in Trigeminal Ganglion, Cells, Cultured (PMID 30633953)
- iodopravadoline inhibits the reaction [[the compound affects cAMP metabolic process] which results in decreased abundance of Cyclic AMP], in Keratinocytes, Cell Line, Tumor (PMID 26513129)
- 6-methyl-2-(phenylethynyl)pyridine inhibits the reaction [the compound inhibits the reaction [Glutamic Acid results in increased cell death]], in Embryo, Mammalian, Corpus Striatum, Neurons, Cells, Cultured (PMID 27543109)
- AM 251 inhibits the reaction [the compound inhibits the reaction [Glutamic Acid results in increased cell death]], in Embryo, Mammalian, Corpus Striatum, Neurons, Cells, Cultured (PMID 27543109)
- the compound inhibits the reaction [Glutamic Acid results in increased cell death], in Embryo, Mammalian, Corpus Striatum, Neurons, Cells, Cultured (PMID 27543109)
- 3-(4-t-butylphenyl)-N-(2,3-dihydrobenzo(b)(1,4)dioxin-6-yl)acrylamide inhibits the reaction [the compound affects cellular calcium ion homeostasis], in Keratinocytes, Cell Line, Tumor, Intracellular Space (PMID 26513129)
- the compound affects cellular calcium ion homeostasis, in Keratinocytes, Cell Line, Tumor, Intracellular Space (PMID 26513129)
- 6-hydroxy-2,5,7,8-tetramethylchroman-2-carboxylic acid inhibits the reaction [the compound results in decreased cellular metabolic process], in Keratinocytes, Cell Line, Tumor (PMID 26513129)
- Acetylcysteine inhibits the reaction [the compound results in decreased cellular metabolic process], in Keratinocytes, Cell Line, Tumor (PMID 26513129)
- the compound results in decreased cellular metabolic process, in Keratinocytes, Cell Line, Tumor (PMID 26513129)
- [Dronabinol results in increased conditioned taste aversion] which results in increased susceptibility to the compound, in Body Regions (PMID 27385208)
- FAAH gene mutant form promotes the reaction [[Dronabinol results in increased conditioned taste aversion] which results in increased susceptibility to the compound], in Body Regions (PMID 27385208)
- [FAAH gene mutant form results in increased susceptibility to the compound] which results in increased conditioned taste aversion, in Body Regions (PMID 27385208)
- [[FAAH gene mutant form results in increased susceptibility to the compound] which results in increased conditioned taste aversion] which results in increased susceptibility to Dronabinol, in Body Regions (PMID 27385208)
- [[FAAH gene mutant form results in increased susceptibility to the compound] which results in increased conditioned taste aversion] which results in increased susceptibility to JZL 184, in Body Regions (PMID 27385208)
- Rimonabant inhibits the reaction [[Dronabinol results in increased conditioned taste aversion] which results in increased susceptibility to the compound], in Body Regions (PMID 27385208)
- Rimonabant inhibits the reaction [FAAH gene mutant form promotes the reaction [[Dronabinol results in increased conditioned taste aversion] which results in increased susceptibility to the compound]], in Body Regions (PMID 27385208)
- Rimonabant inhibits the reaction [[FAAH gene mutant form results in increased susceptibility to the compound] which results in increased conditioned taste aversion], in Body Regions (PMID 27385208)
- Rimonabant inhibits the reaction [[[FAAH gene mutant form results in increased susceptibility to the compound] which results in increased conditioned taste aversion] which results in increased susceptibility to Dronabinol], in Body Regions (PMID 27385208)
- 4-phenylbutyric acid inhibits the reaction [the compound results in increased cysteine-type endopeptidase activity], in Keratinocytes, Cell Line, Tumor (PMID 26513129)
- 6-hydroxy-2,5,7,8-tetramethylchroman-2-carboxylic acid inhibits the reaction [the compound results in increased cysteine-type endopeptidase activity], in Keratinocytes, Cell Line, Tumor (PMID 26513129)
- the compound results in increased cysteine-type endopeptidase activity, in Keratinocytes, Cell Line, Tumor (PMID 26513129)
- [Cuprizone affects endocannabinoid signaling pathway] which results in decreased abundance of the compound, in Brain (PMID 30075103)
- [3-(2-hydroxy-4-(1,1-dimethylheptyl)phenyl)-4-(3-hydroxypropyl)cyclohexanol affects ethanolamine metabolic process] which results in decreased abundance of the compound, in Corpus Striatum (PMID 30542263)
- [3-(2-hydroxy-4-(1,1-dimethylheptyl)phenyl)-4-(3-hydroxypropyl)cyclohexanol affects ethanolamine metabolic process] which results in decreased abundance of the compound, in Hippocampus (PMID 30542263)
- [3-(2-hydroxy-4-(1,1-dimethylheptyl)phenyl)-4-(3-hydroxypropyl)cyclohexanol affects ethanolamine metabolic process] which results in decreased abundance of the compound, in Cerebellum (PMID 30542263)
- [3-(2-hydroxy-4-(1,1-dimethylheptyl)phenyl)-4-(3-hydroxypropyl)cyclohexanol affects ethanolamine metabolic process] which results in decreased abundance of the compound, in Cerebral Cortex (PMID 30542263)
- [3-(2-hydroxy-4-(1,1-dimethylheptyl)phenyl)-4-(3-hydroxypropyl)cyclohexanol affects ethanolamine metabolic process] which results in decreased abundance of the compound, in Hypothalamus (PMID 30542263)
- [3-(2-hydroxy-4-(1,1-dimethylheptyl)phenyl)-4-(3-hydroxypropyl)cyclohexanol affects ethanolamine metabolic process] which results in decreased abundance of the compound, in Mesencephalon (PMID 30542263)
- [3-(2-hydroxy-4-(1,1-dimethylheptyl)phenyl)-4-(3-hydroxypropyl)cyclohexanol affects ethanolamine metabolic process] which results in increased abundance of the compound, in Thalamus (PMID 30542263)
- [(3R)-((2,3-dihydro-5-methyl-3-((4-morpholinyl)methyl)pyrrolo-(1,2,3-de)-1,4-benzoxazin-6-yl)(1-naphthalenyl))methanone affects fatty acid derivative metabolic process] which results in increased abundance of the compound, in Hippocampus (PMID 27578457)
- [[Dietary Fats results in increased susceptibility to Chlorpyrifos] which results in decreased fatty acid derivative metabolic process] which results in decreased hydrolysis of the compound, in Liver (PMID 29097212)
- the compound inhibits the reaction [Glutamic Acid results in increased ferroptosis], in Hippocampus, Neurons, Cell Line (PMID 31104297)
- 6-hydroxy-2,5,7,8-tetramethylchroman-2-carboxylic acid inhibits the reaction [[the compound affects glutathione metabolic process] which results in decreased abundance of Glutathione], in Keratinocytes, Cell Line, Tumor (PMID 26513129)
- Acetylcysteine inhibits the reaction [[the compound affects glutathione metabolic process] which results in decreased abundance of Glutathione], in Keratinocytes, Cell Line, Tumor (PMID 26513129)
- the compound affects glutathione metabolic process, in Keratinocytes, Cell Line, Tumor (PMID 26513129)
- [the compound affects glutathione metabolic process] which results in decreased abundance of Glutathione, in Keratinocytes, Cell Line, Tumor (PMID 26513129)
- [CNR1 protein results in increased susceptibility to the compound] which results in increased G-protein activated inward rectifier potassium channel activity, in Pituitary Gland, Cell Line, Tumor (PMID 29730318)
- [[Docosahexaenoic Acids affects icosanoid metabolic process] which results in decreased abundance of Arachidonic Acid] which results in decreased chemical synthesis of the compound, in Plasma (PMID 26219414)
- the compound inhibits the reaction [Virulence Factors results in decreased inhibitory postsynaptic potential], in Prefrontal Cortex, Pyramidal Cells (PMID 26993829)
- the compound results in decreased inhibitory postsynaptic potential, in Prefrontal Cortex, Pyramidal Cells (PMID 26993829)
- Rimonabant inhibits the reaction [the compound results in decreased inhibitory postsynaptic potential], in Prefrontal Cortex, Pyramidal Cells (PMID 26993829)
- 6-hydroxy-2,5,7,8-tetramethylchroman-2-carboxylic acid inhibits the reaction [[the compound affects lipid catabolic process] which results in increased abundance of 4-hydroxy-2-nonenal metabolite], in Keratinocytes, Cell Line, Tumor (PMID 26513129)
- the compound affects lipid catabolic process, in Keratinocytes, Cell Line, Tumor (PMID 26513129)
- [the compound affects lipid catabolic process] which results in increased abundance of 4-hydroxy-2-nonenal metabolite, in Keratinocytes, Cell Line, Tumor (PMID 26513129)
- [Dronabinol affects lipid metabolic process] which results in decreased abundance of the compound, in Brain Stem (PMID 29408467)
- [Dronabinol affects lipid metabolic process] which results in decreased abundance of the compound, in Hippocampus (PMID 29408467)
- [Dronabinol affects lipid metabolic process] which results in decreased abundance of the compound, in Cerebellum (PMID 29408467)
- [Dronabinol affects lipid metabolic process] which results in decreased abundance of the compound, in Thalamus (PMID 29408467)
- [Dronabinol affects lipid metabolic process] which results in decreased abundance of the compound, in Hypothalamus (PMID 29408467)
- [Dronabinol affects lipid metabolic process] which results in decreased abundance of the compound, in Mesencephalon (PMID 29408467)
- [Dronabinol affects lipid metabolic process] which results in increased abundance of the compound, in Corpus Striatum (PMID 29408467)
- the compound results in decreased manganese ion transmembrane transport, in HEK293 Cells (PMID 27681840)
- [the compound results in decreased manganese ion transmembrane transport] which results in decreased uptake of Manganese, in HEK293 Cells (PMID 27681840)
- the compound affects micturition, in Urine (PMID 33087396)
- [the compound affects micturition] which results in increased renal sodium excretion, in Urine (PMID 33087396)
- Rimonabant inhibits the reaction [the compound affects micturition], in Urine (PMID 33087396)
- the compound results in decreased multicellular organismal movement (PMID 26052038)
- [cyclopamine affects N-acylethanolamine metabolic process] which results in increased abundance of the compound, in Neural Stem Cells (PMID 33168583)
- the compound affects negative regulation of cell population proliferation, in Embryo, Mammalian, Tumor Cells, Cultured (PMID 23552853)
- the compound results in increased negative regulation of iron ion import across plasma membrane, in HEK293 Cells (PMID 27681840)
- the compound results in increased negative regulation of store-operated calcium entry, in Cerebral Cortex, Neurons, Cells, Cultured (PMID 29630867)
- [cyclopamine results in increased neuron differentiation] which results in increased abundance of the compound, in Neural Stem Cells (PMID 33168583)
- the compound affects positive regulation of apoptotic process, in Embryo, Mammalian, Tumor Cells, Cultured (PMID 23552853)
- the compound affects positive regulation of cellular response to oxidative stress, in Embryo, Mammalian, Tumor Cells, Cultured (PMID 23552853)
- the compound results in increased positive regulation of fat cell differentiation, in 3T3-L1 Cells (PMID 27659731)
- 6-methyl-3-(2-nitro-1-(thiophen-2-yl)propyl)-2-phenyl-1H-indole promotes the reaction [the compound results in increased positive regulation of GTP binding], in Brain, Subcellular Fractions (PMID 26052038)
- the compound results in increased positive regulation of GTP binding, in Brain, Subcellular Fractions (PMID 26052038)
- the compound affects positive regulation of necrotic cell death, in Embryo, Mammalian, Tumor Cells, Cultured (PMID 23552853)
- 6-hydroxy-2,5,7,8-tetramethylchroman-2-carboxylic acid inhibits the reaction [[the compound affects reactive oxygen species metabolic process] which results in increased abundance of Reactive Oxygen Species], in Keratinocytes, Cell Line, Tumor (PMID 26513129)
- Acetylcysteine inhibits the reaction [[the compound affects reactive oxygen species metabolic process] which results in increased abundance of Reactive Oxygen Species], in Keratinocytes, Cell Line, Tumor (PMID 26513129)
- the compound affects reactive oxygen species metabolic process, in Keratinocytes, Cell Line, Tumor (PMID 26513129)
- [the compound affects reactive oxygen species metabolic process] which results in increased abundance of Reactive Oxygen Species, in Keratinocytes, Cell Line, Tumor (PMID 26513129)
- the compound affects regulation of systemic arterial blood pressure, in Cardiovascular System (PMID 10570211)
- CNR1 gene mutant form inhibits the reaction [Rimonabant inhibits the reaction [the compound affects regulation of systemic arterial blood pressure]], in Cardiovascular System (PMID 10570211)
- Rimonabant inhibits the reaction [the compound affects regulation of systemic arterial blood pressure], in Cardiovascular System (PMID 10570211)
- the compound results in increased renal sodium excretion, in Urine (PMID 33087396)
- the compound affects response to toxic substance, in Embryo, Mammalian, Tumor Cells, Cultured (PMID 23552853)
- 6-methyl-3-(2-nitro-1-(thiophen-2-yl)propyl)-2-phenyl-1H-indole promotes the reaction [the compound results in decreased temperature homeostasis], in Rectum (PMID 26052038)
- the compound results in decreased temperature homeostasis, in Rectum (PMID 26052038)
- the compound results in increased vasodilation, in Mesenteric Arteries (PMID 10570211)
- Rimonabant inhibits the reaction [the compound results in increased vasodilation], in Mesenteric Arteries (PMID 10570211)

Compound: anandamide (MeSH C078814)
